IGFL3
Organism: Homo sapiens
Protein name: Insulin growth factor-like family member 3

Ligands in cell-cell communication lists:
1. IGFBP1 (Insulin-like growth factor-binding protein 1): listed by OmniPath ligrecextra; inhibition
2. IGFBP2 (Insulin-like growth factor-binding protein 2): listed by OmniPath ligrecextra; inhibition
3. IGFBP3 (Insulin-like growth factor-binding protein 3): listed by OmniPath ligrecextra; inhibition
4. IGFBP4 (Insulin-like growth factor-binding protein 4): listed by OmniPath ligrecextra; inhibition
5. IGFBP5 (Insulin-like growth factor-binding protein 5): listed by OmniPath ligrecextra; inhibition
6. IGFBP6 (Insulin-like growth factor-binding protein 6): listed by OmniPath ligrecextra; inhibition